Amino sugar and nucleotide sugar metabolism in Pseudomonas aeruginosa UCBPP-PA14
Subsystem of Pseudomonas aeruginosa UCBPP-PA14 (BioModels MODEL2106110001), a genome-scale metabolic model of Pseudomonas aeruginosa UCBPP-PA14. It holds 9 reactions and 8 genes.

reaction | equation | compartment | EC | gene rule | PMID
rxn02285: UDP-N-acetylenolpyruvoylglucosamine reductase | NADP + UDP-MurNAc <=> NADPH + H+ + UDP-N-acetylglucosamine enolpyruvate | cytosol | 1.1.1.158, 1.3.1.98 | murB [PA14_25550] | -
rxn00461: UDP-N-acetylglucosamine 1-carboxyvinyltransferase | UDP-N-acetylglucosamine + Phosphoenolpyruvate <=> Phosphate + H+ + UDP-N-acetylglucosamine enolpyruvate | cytosol | 2.5.1.7 | murA [PA14_57810] | -
rxn13913: UDP-N-acetyl-mannosamine (2NAc3N) acid acetylase | Acetyl-ACP + UDP-N-acetyl-D-mannosamine (2NAc3N) acid <=> ACP + UDP-N-acetyl-D-manosamine (2NAc3NAc) acid | cytosol | - | PA14_69170 | -
rxn01484: N-acetylglucosamine-6-phosphate deacetylase | H2O + N-Acetyl-D-glucosamine 6-phosphate <=> Acetate + D-Glucosamine phosphate | cytosol | 3.5.1.25 | nagA [PA14_15820] | -
rxn01485: Phosphoglucosamine mutase | D-Glucosamine1-phosphate <=> D-Glucosamine phosphate | cytosol | 5.4.2.10, 5.4.2.2 | glmM [PA14_62840] | -
rxn03638: glucosamine-1-phosphate N-acetyltransferase | Acetyl-CoA + D-Glucosamine1-phosphate => CoA + H+ + N-Acetyl-D-glucosamine1-phosphate | cytosol | 2.3.1.157, 2.3.1.4 | glmU [PA14_73220] | -
rxn00293: UDP-N-acetylglucosamine diphosphorylase | UTP + N-Acetyl-D-glucosamine1-phosphate <=> PPi + UDP-N-acetylglucosamine | cytosol | 2.7.7.23 | glmU [PA14_73220] | -
rxn00295: UDP N acetylglucosamine 4 epimerase | UDP-N-acetylglucosamine <=> UDP-N-acetyl-D-galactosamine | cytosol | 5.1.3.7 | wbpM [PA14_23470] | -
rJB00277: UDP-N-acetyl fucosamine synthase | NAD + H+ + UDP-N-acetyl-D-galactosamine <=> H2O + NADH + UDP-N-acetyl fucosamine | cytosol | - | orfM [PA14_23450] | -